Pathway: S-adenosylmethioninamine biosynthesis
Organism: Bacillus cereus (strain ATCC 10987 / NRS 248)

Class: Amine and polyamine biosynthesis

Sub-pathway: S-adenosylmethioninamine from S-adenosyl-L-methionine
Step 1 of 1: S-adenosylmethionine decarboxylase proenzyme, gene speH (BCE_4712), UniProt Q72ZF6, EC 4.1.1.50
  S-adenosyl-L-methionine + H(+) = S-adenosyl 3-(methylsulfanyl)propylamine + CO2 [RHEA:15981]
  Cofactors: pyruvate
  Evidence for the pathway: by sequence model
